Reaction: Dichloroacetyl chloride <-> Dichloroacetate (SABIO-RK)
Pathways: Metabolism of xenobiotics by cytochrome P450
KEGG Reaction: R07103